Relations between molecules in a Homo sapiens pathway from HumanCyc.
Pathway Commons derived these pairs by rule from the database's reactions. Any PMIDs belong to those reactions, and may not test the pair.

- BLVRA catalyses a step that precedes the step catalysed by UGT1A4 [PMID 1898728, 7929092, 8424666, 8631357].
- HMOX1 catalyses a step that precedes the step catalysed by BLVRA [PMID 7656592, 7929092, 8117274, 8424666, 8631357, 9380736 and 7 more].
- HMOX2 catalyses a step that precedes the step catalysed by BLVRA [PMID 7656592, 7929092, 8117274, 8424666, 8631357, 9380736 and 6 more].
- HEME is consumed under control of HMOX1 [PMID 10467099, 12783778, 15226216, 15582353, 19136476, 20638379]; HMOX2.
- mono(glucosyluronic acid)bilirubin is consumed under control of UGT1A4 [PMID 1339448, 1634050, 1898728, 3082969, 4639028, 6654901 and 1 more].
- bilirubin(2-) is consumed under control of UGT1A4 [PMID 1339448, 1634050, 1898728, 3082969, 4639028, 6654901 and 2 more].
- biliverdin(2-) is consumed under control of BLVRA [PMID 7656592, 7929092, 8117274, 8424666, 8631357, 10620517 and 3 more].
- UDP-alpha-D-glucuronate(3-) is consumed under control of UGT1A4 [PMID 1339448, 1634050, 1898728, 2229315, 2627761, 3082969 and 23 more].
- HEME is used to produce biliverdin(2-), carbon monoxide, iron(2+).
- mono(glucosyluronic acid)bilirubin is used to produce UDP(3-); bis(beta-glucosyluronate)bilirubin [PMID 1339448, 3082969, 4639028, 6654901, 6796486].
- bilirubin(2-) is used to produce mono(glucosyluronic acid)bilirubin [PMID 1339448, 3082969, 4639028, 6654901, 6796486, 8027054]; UDP(3-) [PMID 7945246, 9295054, 15117964].
- biliverdin(2-) is used to produce bilirubin(2-) [PMID 7656592, 8117274, 10620517, 12456881, 22823425, 25726384].
- UDP-alpha-D-glucuronate(3-) is used to produce mono(glucosyluronic acid)bilirubin [PMID 1339448, 3082969, 4639028, 6654901, 6796486, 8027054]; UDP(3-) [PMID 1339448, 1352209, 1503811, 2229315, 2249376, 2627761 and 65 more]; bis(beta-glucosyluronate)bilirubin [PMID 1339448, 3082969, 4639028, 6654901, 6796486, 6806320 and 2 more].
- BLVRA controls production of bilirubin(2-) [PMID 7656592, 7929092, 8117274, 8424666, 8631357, 10620517 and 3 more].
- HMOX1 controls production of carbon monoxide [PMID 9380736, 10467099, 11880364, 12783778, 15582353, 16356137 and 4 more]; biliverdin(2-), iron(2+) [PMID 9380736, 10467099, 16356137, 19556236].
- HMOX2 controls production of biliverdin(2-), carbon monoxide, iron(2+) [PMID 9380736, 16356137, 19556236].
- UGT1A4 controls production of mono(glucosyluronic acid)bilirubin [PMID 1339448, 1898728, 3082969, 4639028, 6654901, 6796486 and 1 more]; UDP(3-) [PMID 1339448, 1898728, 2229315, 2627761, 3090812, 3988241 and 14 more]; bis(beta-glucosyluronate)bilirubin [PMID 1339448, 1898728, 3082969, 4639028, 6654901, 6796486].
- mono(glucosyluronic acid)bilirubin reacts with UDP-alpha-D-glucuronate(3-) [PMID 1339448, 1634050, 1634606, 3082969, 4639028, 6654901 and 4 more].
- bilirubin(2-) reacts with UDP-alpha-D-glucuronate(3-) [PMID 1339448, 1634050, 1634606, 3082969, 4639028, 6654901 and 8 more].

Genes (4): BLVRA, HMOX1, HMOX2, UGT1A4
Small molecules (9): HEME; UDP(3-); UDP-alpha-D-glucuronate(3-); bilirubin(2-); biliverdin(2-); bis(beta-glucosyluronate)bilirubin; carbon monoxide; iron(2+); mono(glucosyluronic acid)bilirubin

Pathway: heme degradation I